Reaction: NADH (MNXM10) + (2E)-Tetradecenoyl-[acp] (MNXM728724) = O-(S-tetradecanoylpantetheine-4'-phosphoryl)-L-serine residue (MNXM728549) + NAD(+) (MNXM8)
Not balanced or not checked.
Compounds:
- NADH (MNXM10; chebi:57945), C21H27N7O14P2, charge -2, SMILES NC(=O)C1=CN([C@@H]2O[C@H](COP(=O)([O-])OP(=O)([O-])OC[C@H]3O[C@@H](N4C=NC5=C4N=CN=C5N)[C@H](O)[C@@H]3O)[C@@H](O)[C@H]2O)C=CC1
- (2E)-Tetradecenoyl-[acp] (MNXM728724; seedM:cpd11467)
- O-(S-tetradecanoylpantetheine-4'-phosphoryl)-L-serine residue (MNXM728549; chebi:78477), C28H51N3O9PS*2, charge -1, SMILES [*]N[C@@H](COP(=O)([O-])OCC(C)(C)[C@@H](O)C(=O)NCCC(=O)NCCSC(=O)CCCCCCCCCCCCC)C([*])=O
- NAD(+) (MNXM8; chebi:57540), C21H26N7O14P2, charge -1, SMILES NC(=O)C1=CC=C[N+]([C@@H]2O[C@H](COP(=O)([O-])OP(=O)([O-])OC[C@H]3O[C@@H](N4C=NC5=C4N=CN=C5N)[C@H](O)[C@@H]3O)[C@@H](O)[C@H]2O)=C1

The same reaction in each source database:
- ModelSEED: NAD + Myristoyl-ACPs = NADH + 2 H+ + (2E)-Tetradecenoyl-[acp]

Names: trans tetradec-2-enoyl-[acp] reductase; RXN-9662.c; enoyl-[acyl-carrier-protein] reductase (NADH) (n-C14:0); RXN-9662.d; enoyl-[acyl-carrier-protein] reductase (NADH)
EC numbers: 1.3.1.9 (enoyl-[acyl-carrier-protein] reductase (NADH))
Source identifiers: ModelSEED rxn25750, ModelSEED rxn25751
MetaNetX MNXR177540
